D-Xylonolactone (cpd01527) in ModelSEED biochemistry

formula C5H8O5, charge 0, mass 148.0; SMILES O=C1OC[C@@H](O)[C@H](O)[C@H]1O; InChIKey XXBSUZSONOQQGK-FLRLBIABSA-N

Synonyms: (3R,4S,5R)-3,4,5-trihydroxytetrahydro-2H-pyran-2-one; D-Xylono-1,5-lactone; D-xylono-1,5-lactone

KEGG C02266; MetaCyc CPD-360; ChEBI 15867

Formed in:
- NAD + Xylose <=> NADH + H+ + D-Xylonolactone (rxn01041, EC 1.1.1.121, 1.1.1.175)
- NADP + Xylose <=> NADPH + H+ + D-Xylonolactone (rxn01042, EC 1.1.1.179)
- NAD + alpha-D-Xylose <=> NADH + H+ + D-Xylonolactone (rxn15185, EC 1.1.1.121, 1.1.1.175)
- NAD + beta-D-Xylose <=> NADH + H+ + D-Xylonolactone (rxn15186, EC 1.1.1.121)
- NADP + alpha-D-Xylose <=> NADPH + H+ + D-Xylonolactone (rxn15187, EC 1.1.1.179)
- NADP + beta-D-Xylose <=> NADPH + H+ + D-Xylonolactone (rxn15188, EC 1.1.1.179)
- Xylose + NAD-P-OR-NOP <=> H+ + D-Xylonolactone + NADH-P-OR-NOP (rxn43824)
- O2 + Xylose => H2O2 + D-Xylonolactone (rxn54644)
Consumed in:
- H2O + D-Xylonolactone => H+ + D-Xylonate (rxn01751, EC 3.1.1.68)
- H2O + D-Xylonolactone => H+ + D-xylonate (rxn22685, EC 3.1.1.-, 3.1.1.M11)